dapagliflozin
organism not stated, Comparative Toxicogenomics Database, MeSH C529054

Dapagliflozin results in decreased activity of protein:
- SLC5A2 (PMID 21449606)
